Category: Contact Dermatitis
Organism: Homo sapiens
Source: DisGeNet, disease

Members (71):
AHR, AKR1B10, AKR1C2, BCL2, CASP8, CCL27, CCN2, CCR1, CD44, CD86, CLDN1, CRHR1, CTSS, CXCL14, CXCR3, CYP1A1, CYP1B1, DDIT3, DEFB1, DUSP1, FABP4, FLG, FTH1, G6PD, GCLC, GLB1, GSR, GSS, GSTP1, HDAC4, HLA-DMA, HMOX1, HSP90AA1, HSPB1, IGFBP2, IGFBP6, IL18, ING1, KIF2C, KRT10, KRT2, KRT4, LCN2, MLANA, MMP10, MMP8, NQO1, NQO2, NRG1, OSM
PI3, PIR, PRDX6, PSMD12, S100A8, SAA1, SERPINB3, SERPINB4, SLC7A11, SOD1, SOD3, STOML2, TLR4, TLR8, TNFSF9, TPSAB1, TXN, TXNRD1, UGT1A1, UGT1A6, VEGFA